Pathway figure: The GO interaction network of coexpression genes (the cnetplot of coexpression genes from MF enriched pathway)
Paper: Using Network Pharmacology to Explore Potential Treatment Mechanism for Coronary Heart Disease Using Chuanxiong and Jiangxiang Essential Oils in Jingzhi Guanxin Prescriptions. Jia Tai, et al. Evid Based Complement Alternat Med. 2019;2019:7631365. PMC6854988, F12
Candidate Homo sapiens genes, from OCR of the figure and alias matching: RXRA, PPARA, AHR, RXRG
